# tRNA pseudouridine
KEGG compound C02764

[Properties]
Formula: C9H13N2O9P(C5H8O6PR)n(C5H8O6PR)n

[Reactions]
tRNA uridine <=> tRNA pseudouridine (R03020, EC 5.4.99.12)

[Comment]
Generic compound in reaction hierarchy

[Cross-references]
PubChem: 5720
ChEBI: 17024
